Combined use of protein biomarkers and network analysis unveils deregulated regulatory circuits in Duchenne muscular dystrophy
Combined use of protein biomarkers and network analysis unveils deregulated regulatory circuits in Duchenne muscular dystrophy. Silvia Parolo, et al. PLoS One. 2018;13(3):e0194225. PMC5846794, F6

(A) Graphical representation of the subnetwork connecting dystrophin and the proteins in the neurotrophin pathway. The gene symbols corresponding to differentially expressed proteins are written in black, those not modulated or not measured with the SomaLogic platform are in white. When more than one path with the same shortest distance was identified, only those including differentially expressed genes are shown. (B) DMD, the genes in the neurotrophin pathway, the differentially expressed genes and their direct connections are highlighted.

Text mining of the figure suggests these Homo sapiens genes: PTPN13, YWHAZ, XRCC6, NFKB1, CAMK2B, CAMK2D, SMAD3, MAPK8, KRT8, SMAD2, PRKACA, CHUK, CAMK2A, ACTN2, AKT1, MAPK14, ESR1, KCNJ12, FOXO3, EGFR, IKBKB, LCK, SNTA1, SHC1, ACTN4, NCF1, SRC, DMD, SMAD4, UTRN, PIK3R1, GRB2, FASLG, ACTA1, ACTC1, DAG1, YWHAG, SNTB1, MAPK12, FN1, GSN, PRPF40A, KIF23, MAPK3, ITPKA, PIK3CA, GAB2
